ZFAND6: pathway-derived functional interactions
Reactome functional interaction network. Organism: Homo sapiens.

- ZFAND6 is functionally linked, without direction, to [same complex, shared input] PEX1, PEX10, PEX12, PEX13, PEX14, PEX2, PEX26, PEX5, PEX6, PEX7, RPS27A, UBA52, UBB, UBC.